Pathway figure: Network of the regulation on phzM expression and phenazine PCA and PYO production by pseudomonads
Paper: Temperature-Dependent Expression of phzM and Its Regulatory Genes lasI and ptsP in Rhizosphere Isolate Pseudomonas sp. Strain M18 . Jiaofang Huang, et al. Appl Environ Microbiol. 2009 Oct;75(20):6568-6580. PMC2765144, F6

Caption: Network of the regulation on phzM expression and phenazine PCA and PYO production by pseudomonads. Arrows indicate positive regulation, lines with flat ends indicate negative regulation, and the broken arrow indicates a putative pathway.
